Organism: Ralstonia nicotianae (strain ATCC BAA-1114 / GMI1000) (Ralstonia solanacearum)

Sub-pathway: 1-deoxy-D-xylulose 5-phosphate from D-glyceraldehyde 3-phosphate and pyruvate
Step 1 of 1: 1-deoxy-D-xylulose-5-phosphate synthase, gene dxs (RSc2221), UniProt Q8XX95, EC 2.2.1.7
  D-glyceraldehyde 3-phosphate + pyruvate + H(+) = 1-deoxy-D-xylulose 5-phosphate + CO2 [RHEA:12605]
  Cofactors: Mg(2+), thiamine diphosphate
  Evidence for the pathway: by sequence model

Pathway: 1-deoxy-D-xylulose 5-phosphate biosynthesis (metabolic intermediate biosynthesis) in Ralstonia nicotianae (strain ATCC BAA-1114 / GMI1000) (Ralstonia solanacearum).
